Possible Homo sapiens genes, matched automatically to the figure's text: SMAD3, APC, SMAD7, SMURF2, SMURF1, CTNNB1, SMAD4

Caption: Cross talk between the transforming growth factor β (TGF-β) family and Wnt signaling at multiple points. In the absence of TGF-β stimulation (middle), Smad3 can form a complex with Axin and glycogen synthase kinase (GSK)-3β, where it is phosphorylated by GSK-3β, leading to its degradation. In the presence of TGF-β or bone morphogenic proteins (BMPs) stimulation (right), GSK-3β also phosphorylates the activated R-Smads (Smad1 or Smad3) in the linker region to inhibit their activity and promote degradation. Wnt signaling inhibits GSK-3β and stabilizes the Smad proteins. Other components of the TGF-β pathway, including Smurf1, Smurf2, and Smad7, also modulate Wnt signaling. In response to stimulation by Wnt, the canonical Wnt pathway and the Smad pathway can synergize to activate transcription of target genes. Smad3 facilitates β-catenin nuclear translocation and coordinates with the complex of β-catenin and T-cell factor (TCF) or lymphoid enhancer–binding factor 1 (LEF1) at regulatory promoter sequences of target genes that contain TCF- or LEF1-binding sites and/or Smad-binding sequences to regulate gene expression.
Paper: Signaling Cross Talk between TGF-β/Smad and Other Signaling Pathways. Kunxin Luo. Cold Spring Harb Perspect Biol. 2017 Jan;9(1):a022137. PMC5204325, F1
Pathway figure: Cross talk between the transforming growth factor B (TGFB) family and Wnt signaling at multiple points
